MNXR168356: [isocitrate dehydrogenase (NADP(+))] kinase

Reaction: L-seryl-[isocitrate dehydrogenase] + ATP = O-phospho-L-seryl-[isocitrate dehydrogenase] + ADP
Not balanced or not checked.
EC numbers: 2.7.11.5 ([isocitrate dehydrogenase (NADP(+))] kinase)

The same reaction in each source database:
- Rhea 43540: L-seryl-[isocitrate dehydrogenase] + ATP = O-phospho-L-seryl-[isocitrate dehydrogenase] + ADP + H(+)
